methylglyoxal degradation I

Source: MetaCyc pathway diagram

Identifier: PWY-5386

Processes:
1. methylglyoxal + glutathione <=> (R)-S-lactoylglutathione
   catalysed by: GloA (needs or is activated by Zn2+); GloA; Glo1 (needs or is activated by Zn2+)
2. H2O + (R)-S-lactoylglutathione <=> glutathione + (R)-lactate + H+
   catalysed by: GloC (needs or is activated by Zn2+) (inhibited by Cu2+); Glo2 [cytoplasm] (needs or is activated by Zn2+ [cytoplasm]); GloB (needs or is activated by Zn2+) (inhibited by Cu2+); YeiG
3. (R)-lactate + UQ [plasma membrane] => pyruvate + UQH2 [plasma membrane]
   catalysed by: Dld [plasma membrane] (needs or is activated by a phospholipid [plasma membrane], FAD [plasma membrane]) (inhibited by oxamate [plasma membrane], oxalate [plasma membrane], 2-hydroxy-3-butynoate [plasma membrane])
